Diagram of intracellular signaling pathways activated by differentiation stimuli
HPV type 16 E6 and NFX1-123 Augment JNK Signaling to Mediate Keratinocyte Differentiation and L1 Expression. Justine Levan, et al. Virology. ;531:171-182. PMC6486444, F3

A representation of the intracellular signaling pathways known to be activated by differentiation stimuli used in and . Following suspension in methylcellulose, phosphorylation and signaling activity of extracellular signal-regulated kinase (ERK) decreases. Phosphorylation and signaling activity of c-Jun N-terminal kinase (JNK) increases. This leads to activation of AP-1 transcription factors and subsequent transcriptional expression of differentiation markers. For cells plated at low confluency, exposure to extracellular calcium activates the G protein Gαq, which in turn activates phospholipase C gamma (PLC-γ). PLC-γ hydrolyzes the second messenger phosphatidylinositol 4,5-bisphosphate (PIP2) and activates a series of reactions that lead to the transcription of AP-1 subunits, AP-1 signaling and subsequent transcriptional expression of differentiation markers. For cells plated at high confluency, exposure to extracellular calcium leads to E-cadherin clustering, activating mitogen-activated protein kinase (MAPK) and phosphoinositide 3-kinase (PI3K) activity. PI3K activates PLC-γ and here, the pathway converges with that of low confluency cells treated with calcium terminating in AP-1 signaling and transcription of differentiation markers.
